Regulated entity: NAV2
Type: protein
Organism: Homo sapiens
Identifier: Q8IVL1
Protein name: Neuron navigator 2

Curated causal relations that act on it:
ZMYND8 (MYND-type zinc finger-containing chromatin reader ZMYND8) increases the expression of NAV2 by transcriptional regulation.
  Evidence (PMID 21620140; Homo sapiens, HeLa cell): We also confirmed transcriptional coactivator functions of ZMYND8 in ERα-driven reporter assays and on endogenous E2-dependent genes (Figure 5F,G). siRNA knockdown of ZMYND8 showed markedly decreased transcription at the presumptive ERα/Z3 target genes ADORA1 and NAV2, while the classical ERα targets pS2/TFF1 and GREB1 appear to be less affected (Figure 5G), suggesting likely gene-specificity of ZMYND8.